Pathway figure: Proposed mechanism by which PKCA regulates Ca2+ sparklet activity in arterial myocytes
Paper: CALCIUM SPARKLETS IN ARTERIAL SMOOTH MUSCLE. Luis F Santana, et al. Clin Exp Pharmacol Physiol. ;35(9):1121-1126. PMC5832963, F2

Caption: Proposed mechanism by which PKCα regulates Ca2+ sparklet activity in arterial myocytes. Binding of angiotensin II to AT1 receptors activates heterotrimeric Gq/11-proteins. Activation of Gq/11 increases phospholipase C (PLC) activity and diacylglycerol (DAG) production, which, in turn, activates protein kinase Cα (PKCα). Gq/11 activity can negatively regulated by regulators of G-protein signalling (RGS) 2. Protein kinase Cα, and presumably calcineurin, are targeted to specific regions of the sarcolemma. Those sites in which L-type Ca2+ channels (LTCC) are associated with the PKCα/calcineurin complex can develop persistent Ca2 sparklet activity. Interestingly, LTCC agonists, such as Bay-K 8644, and activators of the PKCα signalling pathway could increase Ca2 influx by promoting additional clusters of LTCC to operate in persistent Ca2+ influx mode and by increasing the probability of solitary LTCC. PP2B, protein phosphatese 2B.
